Reactions and enzymes of one metabolic pathway
1. trichloroethene + chloride + acceptor = tetrachloroethene + reduced acceptor
   enzyme: tetrachloroethene reductive dehalogenase (EC 1.21.99.5)
   note: natural substrates, generic
   ids: KEGG R05753; MetaCyc 1.97.1.8-RXN; BRENDA BR33799
2. trichloroethene + reduced acceptor = cis-1,2-dichloroethene + chloride + acceptor
   enzyme: tetrachloroethene reductive dehalogenase (EC 1.21.99.5);  (EC 1.21.99.M1)
   note: natural substrates, generic
   ids: MetaCyc TCEREDCHLOR-RXN; BRENDA BS232389
3. chloroethene + reduced acceptor = ethene + chloride + acceptor
   enzyme: tetrachloroethene reductive dehalogenase (EC 1.21.99.5);  (EC 1.21.99.M2)
   note: natural substrates, generic
   ids: MetaCyc VCREDCHLOR-RXN; BRENDA BS442352
4. cis-1,2-dichloroethene + reduced acceptor = monochloroethene + chloride + acceptor
   enzyme: tetrachloroethene reductive dehalogenase (EC 1.21.99.5);  (EC 1.21.99.M1)
   note: natural substrates, generic
   ids: MetaCyc DCEREDCHLOR-RXN; BRENDA BS442357
Gene names in square brackets are Swiss-Prot proteins with that EC number.

Pathway: tetrachloroethene degradation (MetaCyc pathway; reactions matched in BKMS-react)